Reaction: (R)-3-Hydroxybutanoate + Na+ <-> (R)-3-Hydroxybutanoate + Na+ (SABIO-RK)

Homo sapiens:
  - (R)-3-Hydroxybutanoate + Na+ => (R)-3-Hydroxybutanoate + Na+; rate law Michaelis-Menten; recombinant; pH 7.5; Km((R)-3-Hydroxybutanoate) 0.001442 ± 0.000124 M, concentration(Na+) 0.1 M
  - Na+ + (R)-3-Hydroxybutanoate => Na+ + (R)-3-Hydroxybutanoate; rate law Hill Cooperativity; recombinant; pH 7.5; concentration(Na+) 0.01 to 0.1 M, S_half(Na+) 0.02 ± 0.001 M, Hill coefficient(Na+) 1.9 ± 0.1, concentration((R)-3-Hydroxybutanoate) 0.0005 M